Reaction: H2O + Benzoyl phosphate <-> Phosphate + Benzoate (SABIO-RK)
Pathways: Aminobenzoate degradation; Microbial metabolism in diverse environments
KEGG Reaction: R01421
MetaNetX Reaction: MNXR106983

Bos taurus: acylphosphatase (EC 3.6.1.7), ACYP1 (P41500). Source: Common-type acylphosphatase: steady-state kinetics and leaving-group dependence (PMID 9355750).
  H2O + Benzoyl phosphate => Phosphate + Benzoate; tissue testis; rate law Competitive product inhibition; concentration(Phosphate) 0 to 0.00125 M, concentration(Benzoyl phosphate) 0.0002 to 0.005 M, Ki(Phosphate) 0.00064 ± 0.00011 M
  Benzoyl phosphate + H2O => Phosphate + Benzoate; tissue testis; rate law Michaelis-Menten; kcat 1524 ± 12 s^-1, kcat/Km(Benzoyl phosphate) 1.27e+07 M^-1 s^-1, Km(Benzoyl phosphate) 0.00011 ± 1e-05 M
Drosophila melanogaster: acylphosphatase (EC 3.6.1.7).
  H2O + Benzoyl phosphate => Benzoate + Phosphate; rate law Competitive product inhibition; recombinant; pH 5.3, 25 °C; concentration(Phosphate) 0 to 0.005 M, Km(Benzoyl phosphate) 0.0008 M, kcat/Km(Benzoyl phosphate) 9.2e+05 M^-1 s^-1, kcat 735 s^-1, Ki(Phosphate) 0.00194 M
Drosophila melanogaster: acylphosphatase (EC 3.6.1.7), Acyp (P56544). Source: Drosophila melanogaster acylphosphatase: a common ancestor for acylphosphatase isoenzymes of vertebrate species (PMID 9744795).
  Benzoyl phosphate + H2O => Benzoate + Phosphate; rate law Competitive product inhibition; recombinant; pH 5.3, 25 °C; kcat 35 s^-1, Km(Benzoyl phosphate) 0.00018 M, Ki(Phosphate) 0.00038 M, kcat/Km(Benzoyl phosphate) 1.944e+05 M^-1 s^-1
  Benzoyl phosphate + H2O => Benzoate + Phosphate
Escherichia coli: acylphosphatase (EC 3.6.1.7), yccX (P0AB65). Source: The intrachain disulfide bridge is responsible of the unusual stability properties of novel acylphosphatase from Escherichia coli (PMID 17134700).
  Benzoyl phosphate + H2O => Benzoate + Phosphate; recombinant; pH 5.5, 25 °C; kcat/Km(Benzoyl phosphate) 1.56e+05 ± 1.5e+04 M^-1 s^-1, concentration(Benzoyl phosphate) 0 to 0.005 M, kcat 94 ± 9 s^-1, Km(Benzoyl phosphate) 0.00054 ± 3e-05 M
  Benzoyl phosphate + H2O => Benzoate + Phosphate; rate law Competitive product inhibition; recombinant; pH 5.5, 25 °C; concentration(Phosphate) 0 to 0.003 M, Ki(Phosphate) 0.00144 ± 0.00022 M, concentration(Benzoyl phosphate) 0.005 M
  Benzoyl phosphate + H2O => Phosphate + Benzoate
  Benzoyl phosphate + H2O => Benzoate + Phosphate
Gallus gallus: acylphosphatase (EC 3.6.1.7).
  Benzoyl phosphate + H2O => Phosphate + Benzoate; pH 5.3, 25 °C; Km(Benzoyl phosphate) 0.00039 M, concentration(Benzoyl phosphate) 0 to 0.005 M
  H2O + Benzoyl phosphate => Phosphate + Benzoate; pH 5, 25 °C; concentration(Benzoyl phosphate) 0 to 0.005 M, Km(Benzoyl phosphate) 0.00048 M
Gallus gallus: acylphosphatase (EC 3.6.1.7), ACYP1 (P07032). Source: Two isozymes of chicken muscle acylphosphatase: purification and properties (PMID 3001041).
  H2O + Benzoyl phosphate => Phosphate + Benzoate; tissue skeletal muscle; pH 5, 25 °C; concentration(Benzoyl phosphate) 0 to 0.005 M, Km(Benzoyl phosphate) 0.00017 M
Homo sapiens: acylphosphatase (EC 3.6.1.7), ACYP1 (P07311). Source: A nucleophilic catalysis step is involved in the hydrolysis of aryl phosphate monoesters by human CT acylphosphatase (PMID 12409302).
  Benzoyl phosphate + H2O => Phosphate + Benzoate; rate law Michaelis-Menten; pH 5.3, 37 °C; Km(Benzoyl phosphate) 0.00016 ± 1e-05 M
  Benzoyl phosphate + H2O => Phosphate + Benzoate
Homo sapiens: acylphosphatase (EC 3.6.1.7), ACYP2 (P14621). Source: Properties of N-terminus truncated and C-terminus mutated muscle acylphosphatases (PMID 7720867).
  Benzoyl phosphate + H2O => Benzoate + Phosphate; rate law Competitive product inhibition; recombinant; pH 5.3, 25 °C; Ki(Phosphate) 0.00098 M, Km(Benzoyl phosphate) 0.00051 M, specific enz. activity 0.0001167 mol/s
  H2O + Benzoyl phosphate => Phosphate + Benzoate
  H2O + Benzoyl phosphate => Phosphate + Benzoate; rate law Competitive product inhibition; recombinant; pH 5.3, 25 °C; specific enz. activity 4.167e-05 mol/s, Km(Benzoyl phosphate) 0.00055 M, Ki(Phosphate) 0.00119 M
Homo sapiens: acylphosphatase (EC 3.6.1.7), ACYP2 (P14621). Source: C-terminal region contributes to muscle acylphosphatase three-dimensional structure stabilisation (PMID 8612817).
  H2O + Benzoyl phosphate => Benzoate + Phosphate; tissue muscle; rate law Competitive product inhibition; recombinant; pH 5.3, 25 °C; Km(Benzoyl phosphate) 0.00036 M, Ki(Phosphate) 0.00075 M, concentration(Benzoyl phosphate) 0 to 0.005 M
  Benzoyl phosphate + H2O => Benzoate + Phosphate; tissue muscle
  Benzoyl phosphate + H2O => Phosphate + Benzoate; tissue muscle
  H2O + Benzoyl phosphate => Benzoate + Phosphate; tissue muscle
  H2O + Benzoyl phosphate => Benzoate + Phosphate; tissue muscle; inhibited by Urea
  H2O + Benzoyl phosphate => Phosphate + Benzoate; tissue muscle; inhibited by Urea
Homo sapiens: acylphosphatase (EC 3.6.1.7), ACYP2 (P14621). Source: Properties of Cys21-mutated muscle acylphosphatases (PMID 8838587).
  Benzoyl phosphate + H2O => Phosphate + Benzoate; tissue muscle; recombinant; pH 5.3, 25 °C; Km(Benzoyl phosphate) 0.0005 M
  Benzoyl phosphate + H2O => Benzoate + Phosphate; tissue muscle; rate law Product inhibition; recombinant; pH 5.3, 25 °C; Ki(Phosphate) 0.0009 M
  H2O + Benzoyl phosphate => Phosphate + Benzoate; tissue muscle
  Benzoyl phosphate + H2O => Benzoate + Phosphate; tissue muscle
  H2O + Benzoyl phosphate => Benzoate + Phosphate; tissue muscle
Pyrococcus horikoshii: acylphosphatase (EC 3.6.1.7), acyP (P84142). Source: Crystal structure of a hyperthermophilic archaeal acylphosphatase from Pyrococcus horikoshii--structural insights into enzymatic catalysis, thermostability, and dimerization (PMID 15779887).
  Benzoyl phosphate + H2O => Benzoate + Phosphate; rate law Michaelis-Menten; recombinant; pH 5.3, 25 °C; kcat 93.5 ± 1.6 s^-1, concentration(Benzoyl phosphate) 5e-05 to 0.001 M, concentration(unknown compound) 1e-08 ± 2.5e-09 M, Km(Benzoyl phosphate) 0.00012 ± 3e-05 M
  Benzoyl phosphate + H2O => Benzoate + Phosphate; rate law Michaelis-Menten; recombinant; pH 5.3, 30 °C; concentration(unknown compound) 1e-08 ± 2.5e-09 M, Km(Benzoyl phosphate) 0.00012 ± 3e-05 M, concentration(Benzoyl phosphate) 5e-05 to 0.001 M, kcat 191 s^-1
  Benzoyl phosphate + H2O => Benzoate + Phosphate; rate law Michaelis-Menten; recombinant; pH 5.3, 35 °C; concentration(unknown compound) 1e-08 ± 2.5e-09 M, concentration(Benzoyl phosphate) 5e-05 to 0.001 M, Km(Benzoyl phosphate) 0.00012 ± 3e-05 M, kcat 275 s^-1
  Benzoyl phosphate + H2O => Benzoate + Phosphate; rate law Michaelis-Menten; recombinant; pH 5.3, 40 °C; kcat 290 s^-1, Km(Benzoyl phosphate) 0.00012 ± 3e-05 M, concentration(unknown compound) 1e-08 ± 2.5e-09 M, concentration(Benzoyl phosphate) 5e-05 to 0.001 M
  H2O + Benzoyl phosphate => Phosphate + Benzoate; rate law Michaelis-Menten; recombinant; pH 5.3, 45 °C; concentration(unknown compound) 1e-08 ± 2.5e-09 M, concentration(Benzoyl phosphate) 5e-05 to 0.001 M, kcat 467 s^-1, Km(Benzoyl phosphate) 0.00012 ± 3e-05 M
Sulfolobus solfataricus: acylphosphatase (EC 3.6.1.7), acyP (Q97ZL0). Source: Structure, conformational stability, and enzymatic properties of acylphosphatase from the hyperthermophile Sulfolobus solfataricus (PMID 16287076).
  Benzoyl phosphate + H2O => Phosphate + Benzoate; rate law Competitive product inhibition; recombinant; pH 5.3, 25 °C; Ki(Phosphate) 0.00178 ± 0.0002 M, concentration(Phosphate) 0 to 0.002 M, concentration(Benzoyl phosphate) 0.0002 to 0.005 M, kcat 198 ± 20 s^-1, kcat/Km(Benzoyl phosphate) 5.5e+05 ± 8e+04 M^-1 s^-1, Km(Benzoyl phosphate) 0.00036 ± 4e-05 M
  Benzoyl phosphate + H2O => Benzoate + Phosphate; recombinant; pH 5.3, 81 °C; concentration(Benzoyl phosphate) 0.0002 to 0.005 M, concentration(Phosphate) 0 to 0.002 M, kcat 850 ± 85 s^-1
Sus scrofa: acylphosphatase (EC 3.6.1.7), ACYP1 (P24540). Source: Purification and properties of porcine testis acylphosphatase (PMID 2834344).
  Benzoyl phosphate + H2O => Benzoate + Phosphate; tissue testis; pH 5, 25 °C; concentration(Benzoyl phosphate) 0 to 0.005 M, Km(Benzoyl phosphate) 0.00016 M